Reaction: 1,2-Diacyl-sn-glycerol(20:5(5Z,8Z,11Z,14Z,17Z)/16:4(6Z,9Z,12Z,15Z)) (MNXM1091567) + Digalactosyl-diacylglycerol(20:5(5Z,8Z,11Z,14Z,17Z)/16:0) (MNXM1092844) = 1,2-Diacyl-3-O-galactosyl-sn-glycerol(20:5(5Z,8Z,11Z,14Z,17Z)/16:0) (MNXM1093377) + 1,2-Diacyl-3-O-galactosyl-sn-glycerol(20:5(5Z,8Z,11Z,14Z,17Z)/16:4(6Z,9Z,12Z,15Z)) (MNXM1093381)
Not balanced or not checked.
Compounds:
- 1,2-Diacyl-sn-glycerol(20:5(5Z,8Z,11Z,14Z,17Z)/16:4(6Z,9Z,12Z,15Z)) (MNXM1091567; biggM:12dgr205n3164n1)
- Digalactosyl-diacylglycerol(20:5(5Z,8Z,11Z,14Z,17Z)/16:0) (MNXM1092844; biggM:dgdg205n3160)
- 1,2-Diacyl-3-O-galactosyl-sn-glycerol(20:5(5Z,8Z,11Z,14Z,17Z)/16:0) (MNXM1093377; biggM:mgdg205n3160)
- 1,2-Diacyl-3-O-galactosyl-sn-glycerol(20:5(5Z,8Z,11Z,14Z,17Z)/16:4(6Z,9Z,12Z,15Z)) (MNXM1093381; biggM:mgdg205n3164n1)

The same reaction in each source database:
- BiGG: Digalactosyl-diacylglycerol(20:5(5Z,8Z,11Z,14Z,17Z)/16:0) + 1,2-Diacyl-sn-glycerol(20:5(5Z,8Z,11Z,14Z,17Z)/16:4(6Z,9Z,12Z,15Z)) = 1,2-Diacyl-3-O-galactosyl-sn-glycerol(20:5(5Z,8Z,11Z,14Z,17Z)/16:0) + 1,2-Diacyl-3-O-galactosyl-sn-glycerol(20:5(5Z,8Z,11Z,14Z,17Z)/16:4(6Z,9Z,12Z,15Z))

Names: Galactolipid galactosyltransferase(20:5(5Z,8Z,11Z,14Z,17Z)/16:0)

Source identifiers: BiGG GGGT_EPA_PALM_17_h
MetaNetX MNXR157632
